Organism: Escherichia coli K-12 MG1655
General function: Involved in structural molecule activity
Specific function: Specific function unknown

Reactions
4 Hydrogen ion + SufBCD with bound [2Fe-2S] cluster => [2Fe-2S] iron-sulfur cluster + SufBCD scaffold complex
4 Hydrogen ion + SufBCD with bound [4Fe-4S] cluster => [4Fe-4S] iron-sulfur cluster + SufBCD scaffold complex

Metabolites
Hydrogen ion

Gene Ontology
Function: binding; iron-sulfur cluster binding; metal cluster binding; structural molecule activity
Process: biosynthetic process; cellular biosynthetic process; cofactor biosynthetic process; iron-sulfur cluster assembly; metabolic process; metallo-sulfur cluster assembly

References
PMID 9097039, PMID 9278503, PMID 16738553, PMID 10322040

Protein: Protein sufA (sufA, b1684, UniProt P77667)